Curated chemical-gene interactions, Comparative Toxicogenomics Database (part 2 of 2)
Organism: Rattus norvegicus

- [efavirenz co-treated with Lamivudine co-treated with Tenofovir] promotes the reaction [[isoniazid, pyrazinamide, rifampin drug combination co-treated with the compound] results in increased lipid oxidation], in Testis (PMID 34118364)
- [efavirenz co-treated with Lamivudine co-treated with Tenofovir] promotes the reaction [[[isoniazid, pyrazinamide, rifampin drug combination co-treated with the compound] results in increased lipid oxidation] which results in increased abundance of Malondialdehyde], in Testis (PMID 34118364)
- erastin promotes the reaction [[[Isoniazid co-treated with Rifampin co-treated with Pyrazinamide co-treated with the compound] results in increased lipid oxidation] which results in increased abundance of Malondialdehyde], in Hepatocytes, Cell Line (PMID 36878459)
- [the compound affects lipid oxidation] which results in increased abundance of Thiobarbituric Acid Reactive Substances, in Testis (PMID 27334974)
- ferrostatin-1 inhibits the reaction [[[Isoniazid co-treated with Rifampin co-treated with Pyrazinamide co-treated with the compound] results in increased lipid oxidation] which results in increased abundance of Malondialdehyde], in Hepatocytes, Cell Line (PMID 36878459)
- HIF1A protein affects the reaction [[[Isoniazid co-treated with Rifampin co-treated with Pyrazinamide co-treated with the compound] results in increased lipid oxidation] which results in increased abundance of Malondialdehyde], in Hepatocytes, Cell Line (PMID 36878459)
- [Isoniazid co-treated with Rifampin co-treated with Pyrazinamide co-treated with the compound] results in increased lipid oxidation, in Liver (PMID 36878459)
- [Isoniazid co-treated with Rifampin co-treated with Pyrazinamide co-treated with the compound] results in increased lipid oxidation, in Hepatocytes, Cell Line (PMID 36878459)
- [[Isoniazid co-treated with Rifampin co-treated with Pyrazinamide co-treated with the compound] results in increased lipid oxidation] which results in increased abundance of Malondialdehyde, in Liver (PMID 36878459)
- [[Isoniazid co-treated with Rifampin co-treated with Pyrazinamide co-treated with the compound] results in increased lipid oxidation] which results in increased abundance of Malondialdehyde, in Hepatocytes, Cell Line (PMID 36878459)
- [isoniazid, pyrazinamide, rifampin drug combination co-treated with the compound] results in increased lipid oxidation, in Testis (PMID 34118364)
- [[isoniazid, pyrazinamide, rifampin drug combination co-treated with the compound] results in increased lipid oxidation] which results in increased abundance of Malondialdehyde, in Testis (PMID 34118364)
- [isoniazid, pyrazinamide, rifampin drug combination co-treated with the compound] results in decreased maintenance of cell number, in Leydig Cells (PMID 34118364)
- [Isoniazid co-treated with Rifampin co-treated with Pyrazinamide co-treated with the compound] results in increased necrotic cell death, in Liver (PMID 36878459)
- [efavirenz co-treated with Lamivudine co-treated with Tenofovir] promotes the reaction [[isoniazid, pyrazinamide, rifampin drug combination co-treated with the compound] results in increased negative regulation of alkaline phosphatase activity], in Testis (PMID 34118364)
- [isoniazid, pyrazinamide, rifampin drug combination co-treated with the compound] results in increased negative regulation of alkaline phosphatase activity, in Testis (PMID 34118364)
- [efavirenz co-treated with Lamivudine co-treated with Tenofovir] promotes the reaction [[isoniazid, pyrazinamide, rifampin drug combination co-treated with the compound] results in increased negative regulation of animal organ morphogenesis], in Seminiferous Tubules (PMID 34118364)
- [isoniazid, pyrazinamide, rifampin drug combination co-treated with the compound] results in increased negative regulation of animal organ morphogenesis, in Seminiferous Tubules (PMID 34118364)
- [efavirenz co-treated with Lamivudine co-treated with Tenofovir] promotes the reaction [[isoniazid, pyrazinamide, rifampin drug combination co-treated with the compound] results in increased negative regulation of flagellated sperm motility], in Spermatozoa (PMID 34118364)
- [isoniazid, pyrazinamide, rifampin drug combination co-treated with the compound] results in increased negative regulation of flagellated sperm motility, in Spermatozoa (PMID 34118364)
- [isoniazid, pyrazinamide, rifampin drug combination co-treated with the compound] results in increased negative regulation of glutathione peroxidase activity, in Testis (PMID 34118364)
- [Isoniazid co-treated with Rifampin co-treated with the compound co-treated with Pyrazinamide] results in increased negative regulation of mitotic cell cycle, in Testis, Spermatogonia (PMID 27919644)
- [Methionine co-treated with Thiamine co-treated with Niacinamide co-treated with alpha-Tocopherol co-treated with Zinc] inhibits the reaction [[Isoniazid co-treated with Rifampin co-treated with the compound co-treated with Pyrazinamide] results in decreased negative regulation of mitotic cell cycle], in Testis, Spermatogonia (PMID 27919644)
- [[efavirenz co-treated with Lamivudine co-treated with Tenofovir] co-treated with [isoniazid, pyrazinamide, rifampin drug combination co-treated with the compound]] results in increased negative regulation of organ growth, in Epididymis (PMID 34118364)
- [isoniazid, pyrazinamide, rifampin drug combination co-treated with the compound] results in increased negative regulation of organ growth, in Testis (PMID 34118364)
- [isoniazid, pyrazinamide, rifampin drug combination co-treated with the compound] results in increased negative regulation of organ growth, in Penis (PMID 34118364)
- [[isoniazid, pyrazinamide, rifampin drug combination co-treated with the compound] results in increased susceptibility to [efavirenz co-treated with Lamivudine co-treated with Tenofovir]] which results in increased negative regulation of organ growth, in Testis (PMID 34118364)
- [isoniazid, pyrazinamide, rifampin drug combination co-treated with the compound] results in increased negative regulation of oxidoreductase activity, in Testis (PMID 34118364)
- [isoniazid, pyrazinamide, rifampin drug combination co-treated with the compound] results in increased negative regulation of superoxide dismutase activity, in Testis (PMID 34118364)
- the compound results in increased negative regulation of testosterone secretion, in Serum (PMID 27334974)
- [efavirenz co-treated with Lamivudine co-treated with Tenofovir] promotes the reaction [[isoniazid, pyrazinamide, rifampin drug combination co-treated with the compound] results in increased negative regulation of transferase activity], in Testis (PMID 34118364)
- [isoniazid, pyrazinamide, rifampin drug combination co-treated with the compound] results in increased negative regulation of transferase activity, in Testis (PMID 34118364)
- the compound results in increased positive regulation of apoptotic DNA fragmentation, in Testis (PMID 27334974)
- [efavirenz co-treated with Lamivudine co-treated with Tenofovir] promotes the reaction [[isoniazid, pyrazinamide, rifampin drug combination co-treated with the compound] results in increased positive regulation of cell death], in Spermatozoa (PMID 34118364)
- [isoniazid, pyrazinamide, rifampin drug combination co-treated with the compound] results in increased positive regulation of cell death, in Spermatozoa (PMID 34118364)
- [efavirenz co-treated with Lamivudine co-treated with Tenofovir] promotes the reaction [[isoniazid, pyrazinamide, rifampin drug combination co-treated with the compound] results in increased positive regulation of nitric oxide biosynthetic process], in Testis (PMID 34118364)
- [isoniazid, pyrazinamide, rifampin drug combination co-treated with the compound] results in increased positive regulation of nitric oxide biosynthetic process, in Testis (PMID 34118364)
- [efavirenz co-treated with Lamivudine co-treated with Tenofovir] promotes the reaction [[isoniazid, pyrazinamide, rifampin drug combination co-treated with the compound] results in increased positive regulation of oxidoreductase activity], in Testis (PMID 34118364)
- [isoniazid, pyrazinamide, rifampin drug combination co-treated with the compound] results in increased positive regulation of oxidoreductase activity, in Testis (PMID 34118364)
- [[efavirenz co-treated with Lamivudine co-treated with Tenofovir] results in increased positive regulation of response to drug] results in increased susceptibility to [isoniazid, pyrazinamide, rifampin drug combination co-treated with the compound], in Testis (PMID 34118364)
- [isoniazid, pyrazinamide, rifampin drug combination co-treated with the compound] results in increased positive regulation of response to drug, in Testis (PMID 34118364)
- [[isoniazid, pyrazinamide, rifampin drug combination co-treated with the compound] results in increased positive regulation of response to drug] results in increased susceptibility to [efavirenz co-treated with Lamivudine co-treated with Tenofovir], in Testis (PMID 34118364)
- [efavirenz co-treated with Lamivudine co-treated with Tenofovir] promotes the reaction [[isoniazid, pyrazinamide, rifampin drug combination co-treated with the compound] results in increased positive regulation of transferase activity], in Testis (PMID 34118364)
- [efavirenz co-treated with Lamivudine co-treated with Tenofovir] promotes the reaction [[[isoniazid, pyrazinamide, rifampin drug combination co-treated with the compound] results in increased positive regulation of transferase activity] which results in increased hydrolysis of gamma-glutamyl-3-carboxy-4-nitroanilide], in Testis (PMID 34118364)
- [isoniazid, pyrazinamide, rifampin drug combination co-treated with the compound] results in increased positive regulation of transferase activity, in Testis (PMID 34118364)
- [[isoniazid, pyrazinamide, rifampin drug combination co-treated with the compound] results in increased positive regulation of transferase activity] which results in increased hydrolysis of gamma-glutamyl-3-carboxy-4-nitroanilide, in Testis (PMID 34118364)
- erastin promotes the reaction [[[Isoniazid co-treated with Rifampin co-treated with Pyrazinamide co-treated with the compound] affects reactive oxygen species metabolic process] which results in increased abundance of Reactive Oxygen Species], in Hepatocytes, Cell Line, Intracellular Space (PMID 36878459)
- ferrostatin-1 inhibits the reaction [[[Isoniazid co-treated with Rifampin co-treated with Pyrazinamide co-treated with the compound] affects reactive oxygen species metabolic process] which results in increased abundance of Reactive Oxygen Species], in Hepatocytes, Cell Line, Intracellular Space (PMID 36878459)
- [Isoniazid co-treated with Rifampin co-treated with Pyrazinamide co-treated with the compound] affects reactive oxygen species metabolic process, in Hepatocytes, Cell Line, Intracellular Space (PMID 36878459)
- [[Isoniazid co-treated with Rifampin co-treated with Pyrazinamide co-treated with the compound] affects reactive oxygen species metabolic process] which results in increased abundance of Reactive Oxygen Species, in Hepatocytes, Cell Line, Intracellular Space (PMID 36878459)
- [efavirenz co-treated with Lamivudine co-treated with Tenofovir] promotes the reaction [[isoniazid, pyrazinamide, rifampin drug combination co-treated with the compound] results in decreased regulation of body fluid levels], in Semen (PMID 34118364)
- [isoniazid, pyrazinamide, rifampin drug combination co-treated with the compound] results in decreased regulation of body fluid levels, in Semen (PMID 34118364)
- erastin promotes the reaction [[Isoniazid co-treated with Rifampin co-treated with Pyrazinamide co-treated with the compound] affects regulation of mitochondrial membrane potential], in Hepatocytes, Cell Line, Mitochondria (PMID 36878459)
- ferrostatin-1 inhibits the reaction [[Isoniazid co-treated with Rifampin co-treated with Pyrazinamide co-treated with the compound] affects regulation of mitochondrial membrane potential], in Hepatocytes, Cell Line, Mitochondria (PMID 36878459)
- [Isoniazid co-treated with Rifampin co-treated with Pyrazinamide co-treated with the compound] affects regulation of mitochondrial membrane potential, in Hepatocytes, Cell Line, Mitochondria (PMID 36878459)
- the compound results in decreased spermatogenesis, in Testis (PMID 27334974)
- [Isoniazid co-treated with Rifampin co-treated with the compound co-treated with Pyrazinamide] results in decreased spermatogenesis, in Testis, Spermatocytes (PMID 27919644)
- [isoniazid, pyrazinamide, rifampin drug combination co-treated with the compound] results in decreased spermatogenesis, in Leydig Cells (PMID 34118364)
- [Methionine co-treated with Thiamine co-treated with Niacinamide co-treated with alpha-Tocopherol co-treated with Zinc] inhibits the reaction [[Isoniazid co-treated with Rifampin co-treated with the compound co-treated with Pyrazinamide] results in decreased spermatogenesis], in Testis, Spermatocytes (PMID 27919644)
- Methionine inhibits the reaction [[Isoniazid co-treated with Rifampin co-treated with the compound co-treated with Pyrazinamide] results in decreased spermatogenesis], in Testis, Spermatocytes (PMID 27919644)
- erastin promotes the reaction [[Isoniazid co-treated with Rifampin co-treated with Pyrazinamide co-treated with the compound] results in decreased superoxide dismutase activity], in Hepatocytes, Cell Line (PMID 36878459)
- ferrostatin-1 inhibits the reaction [[Isoniazid co-treated with Rifampin co-treated with Pyrazinamide co-treated with the compound] results in decreased superoxide dismutase activity], in Hepatocytes, Cell Line (PMID 36878459)
- HIF1A protein affects the reaction [[Isoniazid co-treated with Rifampin co-treated with Pyrazinamide co-treated with the compound] results in decreased superoxide dismutase activity], in Hepatocytes, Cell Line (PMID 36878459)
- [Isoniazid co-treated with Rifampin co-treated with the compound co-treated with Pyrazinamide] results in decreased superoxide dismutase activity, in Testis (PMID 27919644)
- [Isoniazid co-treated with Rifampin co-treated with Pyrazinamide co-treated with the compound] results in decreased superoxide dismutase activity, in Hepatocytes, Cell Line (PMID 36878459)
- [Isoniazid co-treated with Rifampin co-treated with Pyrazinamide co-treated with the compound] results in decreased superoxide dismutase activity, in Liver (PMID 36878459)
- [Methionine co-treated with Thiamine co-treated with Niacinamide co-treated with alpha-Tocopherol co-treated with Zinc] inhibits the reaction [[Isoniazid co-treated with Rifampin co-treated with the compound co-treated with Pyrazinamide] results in decreased superoxide dismutase activity], in Testis (PMID 27919644)
- Methionine inhibits the reaction [[Isoniazid co-treated with Rifampin co-treated with the compound co-treated with Pyrazinamide] results in decreased superoxide dismutase activity], in Testis (PMID 27919644)
- [efavirenz co-treated with Lamivudine co-treated with Tenofovir] promotes the reaction [[isoniazid, pyrazinamide, rifampin drug combination co-treated with the compound] results in increased urate biosynthetic process], in Testis (PMID 34118364)
- [isoniazid, pyrazinamide, rifampin drug combination co-treated with the compound] results in increased urate biosynthetic process, in Testis (PMID 34118364)

Compound: Ethambutol (MeSH D004977)
